Organism: Allochromatium vinosum (strain ATCC 17899 / DSM 180 / NBRC 103801 / NCIMB 10441 / D) (Chromatium vinosum)

Sub-pathway: sulfite from sulfate
Member: Adenosine 5'-phosphosulfate reductase, gene cysH (Alvin_2447), UniProt D3RNJ4, EC 1.8.4.10
  [thioredoxin]-disulfide + sulfite + AMP + 2 H(+) = adenosine 5'-phosphosulfate + [thioredoxin]-dithiol [RHEA:21976]
  Cofactors: [4Fe-4S] cluster
  Location: Cytoplasm
  Evidence for the pathway: curator inference (PMID:10939523)
Step 1 of 3: Sulfate adenylyltransferase, gene sat (Alvin_1118), UniProt O66036, EC 2.7.7.4
  sulfate + ATP + H(+) = adenosine 5'-phosphosulfate + diphosphate [RHEA:18133]

Pathway: hydrogen sulfide biosynthesis (sulfur metabolism) in Allochromatium vinosum (strain ATCC 17899 / DSM 180 / NBRC 103801 / NCIMB 10441 / D) (Chromatium vinosum).
